Participants:
- N-(1-deoxy-beta-D-fructopyranos-1-yl)-L-tyrosine [N-(1-deoxy-β-D-fructopyranos-1-yl)-L-tyrosine betaine]: CHEBI:228151; formula C15H21NO8, charge 0; SMILES O=C([O-])[C@H](Cc1ccc(O)cc1)[NH2+]C[C@@]1(O)OC[C@@H](O)[C@@H](O)[C@@H]1O
- O2 [dioxygen]: CHEBI:15379; formula O2, charge 0; SMILES O=O
- H2O [water]: CHEBI:15377; formula H2O, charge 0; SMILES O
- 2-dehydro-D-glucose [2-dehydro-D-glucopyranose]: CHEBI:16609; formula C6H10O6, charge 0; SMILES O=C1C(O)O[C@H](CO)[C@@H](O)[C@@H]1O
- L-tyrosine [L-tyrosine zwitterion]: CHEBI:58315; formula C9H11NO3, charge 0; SMILES [NH3+][C@@H](Cc1ccc(O)cc1)C(=O)[O-]
- H2O2 [hydrogen peroxide]: CHEBI:16240; formula H2O2, charge 0; SMILES OO
Reaction SMILES (left to right): O=C([O-])[C@H](CC1=CC=C(O)C=C1)[NH2+]C[C@@]1(O)OC[C@@H](O)[C@@H](O)[C@@H]1O.O=O.[H]O[H]>>O=C1C(O)O[C@H](CO)[C@@H](O)[C@@H]1O.[NH3+][C@@H](CC1=CC=C(O)C=C1)C(=O)[O-].[H]OO[H]
Status: approved, chemically balanced.

Literature: PMID:14568004, PMID:12506967

These participants make up RHEA:77843: N-(1-deoxy-beta-D-fructopyranos-1-yl)-L-tyrosine + O2 + H2O = 2-dehydro-D-glucose + L-tyrosine + H2O2
Comment: Multi-step reaction: RHEA:77847 + RHEA:77851 Published in: Horiuchi, T., Kurokawa, T. and Saito, N. Purification and properties of fructosyl-amino acid oxidase from Corynebacterium sp. 2-4-1. Agr Biol Chem Tokyo 53 (1989) 103–110. DOI: 10.1080/00021369.1989.10869245
Specific form of: an N-(1-deoxy-beta-D-fructopyranos-1-yl)amine + O2 + H2O = an aliphatic amine + 2-dehydro-D-glucose + H2O2 (RHEA:77787)
